References for The Tunneling Nanotube (TNT) Family (TC 1.L.1)

D''Aloia, A., G. Berruti, B. Costa, C. Schiller, R. Ambrosini, V. Pastori, E. Martegani, and M. Ceriani. (2018). RalGPS2 is involved in tunneling nanotubes formation in 5637 bladder cancer cells. Exp Cell Res 362: 349-361.
Gerdes, H.H. and R.N. Carvalho. (2008). Intercellular transfer mediated by tunneling nanotubes. Curr. Opin. Cell Biol. 20: 470-475.
Gerdes, H.H., N.V. Bukoreshtliev, and J.F. Barroso. (2007). Tunneling nanotubes: a new route for the exchange of components between animal cells. FEBS Lett. 581: 2194-2201.
Gurke, S., J.F. Barroso, and H.H. Gerdes. (2008). The art of cellular communication: tunneling nanotubes bridge the divide. Histochem Cell Biol 129: 539-550.
Hase, K., S. Kimura, H. Takatsu, M. Ohmae, S. Kawano, H. Kitamura, M. Ito, H. Watarai, C.C. Hazelett, C. Yeaman, and H. Ohno. (2009). M-Sec promotes membrane nanotube formation by interacting with Ral and the exocyst complex. Nat. Cell Biol. 11: 1427-1432.
Kimura, S., K. Hase, and H. Ohno. (2012). Tunneling nanotubes: emerging view of their molecular components and formation mechanisms. Exp Cell Res 318: 1699-1706.
Quinn, T.A., P. Camelliti, E.A. Rog-Zielinska, U. Siedlecka, T. Poggioli, E.T. O''Toole, T. Knöpfel, and P. Kohl. (2016). Electrotonic coupling of excitable and nonexcitable cells in the heart revealed by optogenetics. Proc. Natl. Acad. Sci. USA 113: 14852-14857.
Rainy, N., D. Chetrit, V. Rouger, H. Vernitsky, O. Rechavi, D. Marguet, I. Goldstein, M. Ehrlich, and Y. Kloog. (2013). H-Ras transfers from B to T cells via tunneling nanotubes. Cell Death Dis 4: e726.
Rustom, A. (2009). Hen or egg?: some thoughts on tunneling nanotubes. Ann. N.Y. Acad. Sci. 1178: 129-136.
Rustom, A., R. Saffrich, I. Markovic, P. Walther, and H.H. Gerdes. (2004). Nanotubular highways for intercellular organelle transport. Science 303: 1007-1010.
Scheiblich, H., F. Eikens, L. Wischhof, S. Opitz, K. Jüngling, C. Cserép, S.V. Schmidt, J. Lambertz, T. Bellande, B. Pósfai, C. Geck, J. Spitzer, A. Odainic, S. Castro-Gomez, S. Schwartz, I. Boussaad, R. Krüger, E. Glaab, D.A. Di Monte, D. Bano, &.#.1.9.3.;. Dénes, E. Latz, R. Melki, H.C. Pape, and M.T. Heneka. (2024). Microglia rescue neurons from aggregate-induced neuronal dysfunction and death through tunneling nanotubes. Neuron. 112: 3106-3125.e8.
Sowinski, S., J.M. Alakoskela, C. Jolly, and D.M. Davis. (2011). Optimized methods for imaging membrane nanotubes between T cells and trafficking of HIV-1. Methods 53: 27-33.
Wang, X., M.L. Veruki, N.V. Bukoreshtliev, E. Hartveit, and H.H. Gerdes. (2010). Animal cells connected by nanotubes can be electrically coupled through interposed gap-junction channels. Proc. Natl. Acad. Sci. USA 107: 17194-17199.
Wei G., Quan X., Chen S., Fan X., Yu H. and Zhao H. (2015). Voltage-Gated Transport of Nanoparticles across Free-Standing All-Carbon-Nanotube-Based Hollow-Fiber Membranes. ACS Appl Mater Interfaces. 7(27):14620-7.
Wu, K.F., G.G. Zheng, X.T. Ma, and Y.H. Song. (2010). [Leukocyte synapse: structure, function and significance]. Zhongguo Shi Yan Xue Ye Xue Za Zhi 18: 829-833.